4-hydroxy-tetrahydrodipicolinate synthase 

Organism: Arabidopsis thaliana

Subunits:
4-hydroxy-tetrahydrodipicolinate synthase 1, chloroplastic (DHDPS1, UniProt Q9LZX6), EC 4.3.3.7. Catalyzes the condensation of (S)-aspartate-beta-semialdehyde [(S)-ASA] and pyruvate to 4-hydroxy-tetrahydrodipicolinate (HTPA).
4-hydroxy-tetrahydrodipicolinate synthase 2, chloroplastic (DHDPS2, UniProt Q9FVC8), EC 4.3.3.7. Catalyzes the condensation of (S)-aspartate-beta-semialdehyde [(S)-ASA] and pyruvate to 4-hydroxy-tetrahydrodipicolinate (HTPA).

Reactions catalysed:
L-Aspartate-semialdehyde + Pyruvic acid => Hydrogen Ion + Water + (2S,4S)-4-hydroxy-2,3,4,5-tetrahydrodipicolinate
L-Aspartate-semialdehyde + Pyruvic acid => (2S,4S)-4-hydroxy-2,3,4,5-tetrahydrodipicolinic acid + Water